# Basal body;Cytosol;Primary cilium
Organism: Homo sapiens
Source: HPA subcellular, additional location

Members (11):
ADCY9, FKBP1A, FKBP1B, FKBP1C, IFT52, KIAA0753, PRKAA1, PSME3, RAB11B, RFX2, ZSCAN18